Organism: Pseudomonas aeruginosa PAO1
Location: Cytoplasmic
General function: metabolic process, oxidation-reduction process, cellular aldehyde metabolic process
Specific function: oxidoreductase activity, aldehyde dehydrogenase [NAD(P)+] activity, oxidoreductase activity, acting on the aldehyde or oxo group of donors, NAD or NADP as acceptor

Reactions
2-Me-Branched-234-Sat-FALD + NAD+ + Water => 2-Me-Branched-234-Sat-FA + NADH + Hydrogen ion
Odd-Straight-Chain-234-Sat-FALD + NAD+ + Water => Odd-Straight-Chain-234-Sat-FA + NADH + Hydrogen ion
Aldehydes + NAD+ + Water => Carboxylates + NADH + Hydrogen ion
Aldehydes + NADP+ + Water => Carboxylates + NADPH + Hydrogen ion

Gene Ontology
Function: oxidoreductase activity; aldehyde dehydrogenase [NAD(P)+] activity; oxidoreductase activity, acting on the aldehyde or oxo group of donors, NAD or NADP as acceptor
Process: metabolic process; oxidation-reduction process; cellular aldehyde metabolic process

Protein: probable aldehyde dehydrogenase (PA0366)